PNMA1: innate immunity interactions
Curated in InnateDB. Organism: Homo sapiens.

- ATP5O interacts with PNMA1 (physical association). two hybrid, PMID 25416956
- BYSL interacts with PNMA1 (physical association). two hybrid, PMID 25416956
- PNMA1 interacts with EGR1 (physical association; PNMA1 dna). chromatin immunoprecipitation assay, prostate cancer cell line, PMID 19032775